Organism: Hydrogenovibrio crunogenus (strain DSM 25203 / XCL-2) (Thiomicrospira crunogena)

Sub-pathway: CoA from (R)-pantothenate
Step 1 of 5: Type III pantothenate kinase, gene coaX (Tcr_1947), UniProt Q31E86, EC 2.7.1.33
  (R)-pantothenate + ATP = (R)-4'-phosphopantothenate + ADP + H(+) [RHEA:16373]
  Cofactors: NH4(+), K(+)
  Location: Cytoplasm
  Evidence for the pathway: by sequence model
Step 4 of 5: Phosphopantetheine adenylyltransferase, gene coaD (Tcr_1930), UniProt Q31EA3, EC 2.7.7.3
  (R)-4'-phosphopantetheine + ATP + H(+) = 3'-dephospho-CoA + diphosphate [RHEA:19801]
  Cofactors: Mg(2+)
  Location: Cytoplasm
  Evidence for the pathway: by sequence model
Step 5 of 5: Dephospho-CoA kinase, gene coaE (Tcr_0594), UniProt Q31I33, EC 2.7.1.24
  3'-dephospho-CoA + ATP = ADP + CoA + H(+) [RHEA:18245]
  Location: Cytoplasm
  Function: Catalyzes the phosphorylation of the 3'-hydroxyl group of dephosphocoenzyme A to form coenzyme A.
  Evidence for the pathway: by sequence model

Pathway: coenzyme A biosynthesis (cofactor biosynthesis) in Hydrogenovibrio crunogenus (strain DSM 25203 / XCL-2) (Thiomicrospira crunogena).
